Curated chemical-gene interactions, Comparative Toxicogenomics Database
Organism: Rattus norvegicus

The compound affects the expression of mRNA:
- Acly, Acvr1c, Adam17, Ahr, Aifm1, Akt1, Akt2, Amigo2, Anxa1, Apaf1, Apbb1, Apbb3, Apex2, Apoe, Araf, Arg1, Arhgef6, Asic2, Atm, Aurka, Aven, Babam2, Bag1, Bag3, Bag6, Bak1, Bax, Bbc3, Bcl2, Bcl2l1, Bcl2l10, Bcl2l13, Bcl6, Bex3, Bfar, Bik, Bin1, Bin3, Birc5, Bmf, Bnip3, Bnip3l, Bok, Brinp1, Brinp2, Btg1, Btg3, Bzw1, C7, Calm1, Camk2d, Camk2g, Cand1, Casp2, Casp4, Casp6, Casp7, Casp8, Casp8ap2, Ccl6, Ccnd1, Ccne1, Ccnf, Ccng1, Ccnh, Ccni, Ccnt2, Ccpg1, Cct2, Cd3g, Cdc20, Cdc23, Cdc25a, Cdc25c, Cdc34, Cdc37, Cdc37l1, Cdc6, Cdc7, Cdca2, Cdca3, Cdca4, Cdca5, Cdk1, Cdk11b, Cdk13, Cdk20, Cdk5, Cdk6, Cdk9, Cdkn1c, Cdkn3, Cdt1, Cebpb, Celf2, Cenpf, Cfdp1, Cgref1, Cidea, Crk, Csnk1d, Cstb, Ctcf, Cul3, Cwf19l2, Dad1, Dap, Dapk3, Ddit3, Ddit4, Ddx19a, Diablo, Dlg1, Dlg5, Dlgap5, Dnajb13, Dnase2, Dpf2, Dtymk, Dusp1, Egfr, Egln3, Erbb3, Espl1, Ets1, Ets2, Faf1, Fas, Fgf1, Fgf2, Fis1, Fyn, Fzr1, G6pd, Gadd45a, Gadd45g, Gapdh, Gch1, Gdf5, Gnaq, Gpx1, Gsk3b, Haus1, Hmox1, Hrk, Hspa1a, Id2, Idh3b, Ifitm1, Ift57 (PMID 22546817)
- Igf1, Igf2, Isg15, Jmjd6, Jun, Jund, Katna1, Kif20b, Klf10, Lats2, Lgi1, Litaf, Lsp1, Ly86, Madd, Mafk, Mageh1, Map3k10, Map3k6, Mapk12, Mapk3, Mapk8ip1, Mcl1, Mcm6, Mcrs1, Mdc1, Mdm2, Mdm4, Met, Mki67, Moap1, Mrps30, Mrtfa, Msh2, Mtch1, Myc, Mycn, Ndc80, Ndn, Nek2, Nek3, Nf2, Nfyc, Ngfr, Nlrp1a, Nme3, Nol3, Nop2, Npm1, Nradd, Ntn1, Nuak2, Nudc, Nuf2, Pard6a, Parm1, Pcm1, Pdcd1, Pdcd2, Pdcd6, Pea15, Perp, Pgf, Pidd1, Pkd1, Plcb1, Plekhf1, Plk1, Plk2, Plk4, Pmp22, Polb, Ppm1d, Ppp1r13b, Prdx2, Prkcd, Prok1, Psen1, Psmd1, Psmd8, Pten, Ptn, Pttg1, Pycard, Rabep1, Rad9a, Rara, Rb1, Rbck1, Rbl2, Ret, Rgs2, Rnd3, Rnf34, Rtn4, S100a6, S100b, Sart1, Scn2a, Senp17, Sgpl1, Sgpp1, Sgsm3, Sh3glb1, Sh3kbp1, Siah2, Sirt2, Slc12a4, Smc3, Smpd3, Son, Spag5, Spata3, Sqstm1, Steap3, Stk17b, Syvn1, Tacc3, Tada3, Tax1bp1, Tcf7, Tfdp2, Tgfb1, Tgfb3, Tgm2, Thra, Tmbim6, Tnfsf12, Tnrc6b, Tp53, Tp53bp2, Tradd, Trib3, Ttk, Tube1, Txnl1, Ube2c, Uchl1, Unc5a, Usp16, Vegfa, Vegfb, Vegfc, Vhl, Vwa5a, Wee1, Wt1, Wwox, Wwp2, Zbtb17 (PMID 22546817)
- Zmat3 (PMID 22546817)
- Ap1m1, Casp12, Casp9, Chrm1, Chrm2, Chrm5, Chrnb2, Chrnd, Chrne, Drd4, Gfap, Gmfb, Gna12, Gna13, Gna14, Gnai2, Gnat1, Gnaz, Gnb5, Gpx2, Gpx4, Grk1, Gsr, Gstp1, Htr1f, Htr3b, Htr5a, Htr5b, Htr6, Htr7, Myef2, Nefh, Pde1c, Pde3a, Prkci, Prkd3, Slc18a2, Slc5a7 (PMID 17452286)
- Dvl3, Fgf12, Fgf19, Fgf16, Fgf21, Fgf9, Fzd1, Fzd4, Fzd6, Fzd7, Fzd9, Ngf, Wnt10a, Wnt2b, Wnt3a, Wnt4, Wnt7b, Wnt9a, Wnt9b (PMID 19130878)
- Adrb3, Chrna4, Chrna7, Drd2, Slc6a3 (PMID 18812211)
- Dvl2, Ntf4, Ntrk2, Ntrk3, Wnt5a (PMID 18502319)
- Grik2, Grik4, Grik5, Grin2a, Grm4 (PMID 19440498)
- Fgf14 (PMID 17589599)
- Slc13a4 (PMID 29108742)
- Tph1 (PMID 18835401)

The compound results in increased expression of mRNA:
- Adra1b, Ano3, Atp2b1, Atrx, Bmp6, Bmper, Ca8, Cbln2, Coch, Col1a2, Col8a2, Colec12, Cp, Cplx3, Eif3a, Etv1, Fat2, Foxp2, Garnl3, Gfra2, Gls, Grp, Hnrnpa2b1, Homer1, Hs3st2, Igfbp6, Inpp5d, Ipcef1, Kitlg, Klhl4, Ldb2, Lum, Mapk8, Mysm1, Nars2, Neurod1, Nxph3, Ogn, P4ha3, Pnisr, Ptprd, Rgs4, Rnpc3, Rprm, Sass6, Sema6a, Slc6a20a, Slc6a3, Sltm, Sstr1, Tubb4b, Uba6, Ube3a, Unc13c, Usp33, Zcchc7, Zeb2 (PMID 29108742)
- Adcy4, Adcyap1, Adra2a, Adrb2, Chga, Chgb, Chrna2, Dbh, Gap43, Grin2a, Grin2c, Grk3, Grm2, Grm7, Gstm1, Gstm4, Gstm5, Gstt1, Htr1b, Htr2a, Nefm, Pde11a, Pde8a, Pick1, Pkib, Prkaa1, Prkab2, Sod1, Th, Tp53, Tph1 (PMID 17452286)
- Gpx1, Gpx2, Gpx3, Gria1, Grina, Grm1, Grm6, Gsta4, Gstm2, Gsta5, Gsto1, Gstt2, Mgst1, Sod2 (PMID 19440498)
- Bex3, Dkk3, Fgfr1, Fzd3, Ntrk1, Wnt6 (PMID 19130878)
- Crh, Npy, Nts, Tac1, Tac4 (PMID 20682304)
- Chrm4, Slc18a3, Slc6a8 (PMID 18812211)
- Dkk1, Dvl1, Wnt2b (PMID 18502319)
- Acmsd, Lamp3 (PMID 21968025)
- Foxo1, Pten (PMID 30359674)
- ABCB1 (PMID 16221533)
- Bax (PMID 27353299)
- Cat (PMID 29383019)
- Fgfr4 (PMID 17589599)
- Htr3a (PMID 18835401)
- Slc2a4 (PMID 24238291)

The compound results in decreased expression of mRNA:
- Adcy1, Adcy10, Adcy2, Adcy8, Adra1a, Adrb3, Ap1g1, Arrb1, Bag1, Bax, Bmf, Casp1, Casp4, Chat, Chrna3, Chrna7, Chrnb3, Chrng, Creb1, Gna11, Gnai3, Gnaq, Gng12, Gpx6, Gpx7, Gria1, Gria2, Grm8, Gsta2, Gsta4, Gsta5, Gstm3, Htr2c, Mgst2, Mpz, Pde10a, Pde1a, Pde5a, Prkag2, Prkar2a, Prkch, Prkcq, Slc1a2, Slc1a3, Sod3 (PMID 17452286)
- Cltrn, Col8a1, Crabp1, Crlf1, Cryba2, Cyp1b1, F5, Folr1, Fzr1, Htr5b, Kcne2, Klhl22, Krt18, Lancl1, Mfrp, Nisch, Nts, Otx2, Prlr, Rbm47, Scgb1c1, Slco1a5, Sostdc1, Ttr (PMID 29108742)
- Chgb, Chrm1, Chrm2, Chrna2, Chrna5, Comt, Dbh, Maob, Slc18a1, Slc18a2 (PMID 18812211)
- Gria4, Grik3, Grin2b, Grin2d, Grm3, Gstk1, Gsto2, Gstt3, Mgst3 (PMID 19440498)
- Atp13a1, Bst1, Gak, Hip1r, Park7, Pink1, Pla2g6, Prkn (PMID 21968025)
- Fgf1, Fgf17, Fgf23, Fzd5, Fzd6, Ntrk3, Wnt5a (PMID 19130878)
- Fzd9, Wnt10a, Wnt2, Wnt8a, Wnt9a, Wnt9b (PMID 18502319)
- Fgf2, Fgf20, Fgf22, Fgfr1 (PMID 17589599)
- Htr1d, Htr2b, Slc6a4 (PMID 18835401)
- Gpx1, Pon1 (PMID 29383019)
- Pten, Sirt1 (PMID 35403302)
- Ldlr (PMID 24132704)

The compound results in increased expression of protein:
- Anxa3, Ddt, Psme1 (PMID 26721910)
- Htr1a, Htr2a, Slc6a4 (PMID 17035140)
- Ins1, Serpina12 (PMID 30359674)
- ABCB1 (PMID 16221533)
- Bax (PMID 23523949)
- Gpt (PMID 35403302)
- Tnf (PMID 24238291)

The compound results in decreased expression of protein:
- Comt, Ech1, Gsta3, Mdh1, Mpst, Nit1, Otc, Pebp1, Prdx6 (PMID 26721910)
- Fn1 (PMID 32911022)
- Ins1 (PMID 24238291)
- Slc6a4 (PMID 17035140)

The compound results in decreased activity of protein:
- Ache (PMID 17442507)
- Bche (PMID 30359674)
- Cat (PMID 35403302)
- Chat (PMID 16675431)

The compound results in increased activity of protein:
- Casp3, Ckm (PMID 23523949)
- Ahr (PMID 28728110)

The compound results in increased cleavage of protein:
- Casp3, Casp9 (PMID 27353299)

The compound results in decreased phosphorylation of protein:
- Mapk1, Mapk3 (PMID 24132704)

The compound results in increased expression of mRNA alternative form:
- Ache (PMID 17366821)

The compound results in increased expression of protein modified form:
- Casp3 (PMID 23523949)

The compound affects the localization of protein:
- Cycs (PMID 23523949)

Interactions in context:
- Resveratrol inhibits the reaction [the compound results in decreased activity of ACHE protein] (PMID 35403302)
- Thioctic Acid inhibits the reaction [the compound results in decreased activity of ACHE protein] (PMID 32911022)
- crocin inhibits the reaction [the compound results in increased expression of BAX mRNA] (PMID 27353299)
- crocin inhibits the reaction [the compound results in increased expression of BAX protein] (PMID 23523949, 27353299)
- Vitamin E inhibits the reaction [the compound results in increased expression of BAX mRNA] (PMID 27353299)
- Vitamin E inhibits the reaction [the compound results in increased expression of BAX protein] (PMID 23523949, 27353299)
- the compound inhibits the reaction [Dietary Fats results in increased activity of BCHE protein] (PMID 30359674)
- [Methyl Parathion co-treated with the compound] results in decreased activity of BCHE protein (PMID 11481665)
- Thioctic Acid inhibits the reaction [the compound results in decreased activity of BCHE protein] (PMID 32911022)
- crocin inhibits the reaction [the compound results in increased activity of CASP3 protein] (PMID 23523949)
- crocin inhibits the reaction [the compound results in increased cleavage of CASP3 protein] (PMID 27353299)
- crocin inhibits the reaction [the compound results in increased expression of CASP3 protein modified form] (PMID 23523949)
- Vitamin E inhibits the reaction [the compound results in increased activity of CASP3 protein] (PMID 23523949)
- Vitamin E inhibits the reaction [the compound results in increased cleavage of CASP3 protein] (PMID 27353299)
- Vitamin E inhibits the reaction [the compound results in increased expression of CASP3 protein modified form] (PMID 23523949)
- crocin inhibits the reaction [the compound results in increased cleavage of CASP9 protein] (PMID 27353299)
- Vitamin E inhibits the reaction [the compound results in increased cleavage of CASP9 protein] (PMID 27353299)
- Resveratrol inhibits the reaction [the compound results in decreased expression of CAT protein] (PMID 35403302)
- crocin inhibits the reaction [the compound results in increased activity of CKM protein] (PMID 23523949)
- Vitamin E inhibits the reaction [the compound results in increased activity of CKM protein] (PMID 23523949)
- crocin inhibits the reaction [the compound affects the localization of CYCS protein] (PMID 23523949)
- Vitamin E inhibits the reaction [the compound affects the localization of CYCS protein] (PMID 23523949)
- [Streptozocin results in increased expression of CYP1A2 protein] which results in increased metabolism of the compound (PMID 17442507)
- Thioctic Acid inhibits the reaction [the compound results in decreased expression of FN1 protein] (PMID 32911022)
- [Dietary Fats co-treated with the compound] results in increased expression of FOXO1 mRNA (PMID 30359674)
- Resveratrol inhibits the reaction [the compound results in increased expression of FOXO1 mRNA] (PMID 35403302)
- Resveratrol inhibits the reaction [the compound results in increased expression of GPT protein] (PMID 35403302)
- the compound promotes the reaction [8-Hydroxy-2-(di-n-propylamino)tetralin binds to HTR1A protein] (PMID 17035140)
- the compound promotes the reaction [Ketanserin binds to HTR2A protein] (PMID 17035140)
- the compound inhibits the reaction [Dietary Fats results in increased expression of INS1 protein] (PMID 30359674)
- Resveratrol inhibits the reaction [the compound results in increased expression of INS1 protein] (PMID 35403302)
- crocin inhibits the reaction [the compound results in decreased expression of LDLR mRNA] (PMID 24132704)
- crocin inhibits the reaction [the compound results in decreased phosphorylation of MAPK1 protein] (PMID 24132704)
- crocin inhibits the reaction [the compound results in decreased phosphorylation of MAPK3 protein] (PMID 24132704)
- Dietary Fats promotes the reaction [the compound results in increased expression of PTEN mRNA] (PMID 30359674)
- the compound inhibits the reaction [Dietary Fats results in increased expression of SERPINA12 protein] (PMID 30359674)
- Resveratrol inhibits the reaction [the compound results in decreased expression of SIRT1 mRNA] (PMID 35403302)
- the compound inhibits the reaction [PMSG-HCG results in increased expression of STAR mRNA] (PMID 29881411)
- the compound promotes the reaction [Dietary Fats results in increased expression of TNF protein] (PMID 30359674)

Effects on cell and tissue processes:
- the compound results in decreased acetylcholine biosynthetic process, in Hippocampus (PMID 31251962)
- the compound results in decreased apoptotic chromosome condensation, in Hippocampus, Neurons (PMID 31981688)
- the compound results in decreased calcium ion import, in Neurons (PMID 36347328)
- the compound inhibits the reaction [Dietary Fats results in increased cholinesterase activity], in Plasma (PMID 30359674)
- the compound results in decreased cholinesterase activity, in Plasma (PMID 30359674)
- the compound results in decreased cognition (PMID 31704166)
- the compound results in increased detection of oxidative stress, in Serum (PMID 35403302)
- the compound results in increased detection of oxidative stress, in Liver (PMID 35403302)
- [the compound results in increased detection of oxidative stress] which results in increased abundance of Malondialdehyde, in Serum (PMID 35403302)
- [the compound results in increased detection of oxidative stress] which results in increased abundance of Malondialdehyde, in Liver (PMID 35403302)
- the compound results in decreased exploration behavior (PMID 31704166)
- the compound affects glucose homeostasis, in Serum (PMID 35403302)
- [the compound affects glucose homeostasis] which results in increased abundance of Glucose, in Serum (PMID 35403302)
- the compound results in decreased glutathione peroxidase activity (PMID 35403302)
- the compound results in decreased glutathione peroxidase activity, in Liver (PMID 35403302)
- the compound results in decreased glutathione peroxidase activity, in Serum (PMID 35403302)
- Resveratrol inhibits the reaction [the compound results in decreased glutathione peroxidase activity], in Liver (PMID 35403302)
- the compound results in increased inflammatory response, in Liver (PMID 30359674, 35403302)
- Dietary Fats promotes the reaction [the compound results in increased inflammatory response], in Liver (PMID 30359674)
- Resveratrol inhibits the reaction [the compound results in increased inflammatory response], in Liver (PMID 35403302)
- the compound results in decreased laminin complex, in Kidney Tubules, Proximal (PMID 32911022)
- the compound results in decreased laminin complex, in Kidney Tubules, Distal (PMID 32911022)
- Thioctic Acid inhibits the reaction [the compound results in decreased laminin complex], in Kidney Tubules, Proximal (PMID 32911022)
- Thioctic Acid inhibits the reaction [the compound results in decreased laminin complex], in Kidney Tubules, Distal (PMID 32911022)
- the compound promotes the reaction [Dietary Fats results in increased lipid catabolic process], in Plasma (PMID 30359674)
- the compound results in increased lipid catabolic process, in Plasma (PMID 29383019, 30359674)
- crocin inhibits the reaction [the compound results in increased lipid oxidation], in Aorta (PMID 24392635)
- the compound results in increased lipid oxidation, in Aorta (PMID 24392635, 27353299)
- [the compound results in increased lipid oxidation] which results in increased abundance of Lipid Peroxides, in Aorta (PMID 27353299)
- Vitamin E inhibits the reaction [the compound results in increased lipid oxidation], in Aorta (PMID 24392635)
- the compound results in increased locomotion involved in locomotory behavior (PMID 31704166, 35452779)
- the compound results in decreased memory (PMID 31704166)
- the compound promotes the reaction [Dietary Fats results in increased necrotic cell death], in Hepatocytes (PMID 30359674)
- the compound results in increased necrotic cell death, in Hepatocytes (PMID 30359674)
- Dietary Fats promotes the reaction [the compound results in increased necrotic cell death], in Hepatocytes (PMID 30359674)
- the compound results in decreased neuron projection development, in Hippocampus, Neurons, Cells, Cultured (PMID 24561003)
- Melatonin inhibits the reaction [the compound results in decreased neuron projection development], in Hippocampus, Neurons, Cells, Cultured (PMID 24561003)
- phenyl-N-tert-butylnitrone inhibits the reaction [the compound results in decreased neuron projection development], in Hippocampus, Neurons, Cells, Cultured (PMID 24561003)
- S-ethyl glutathione inhibits the reaction [the compound results in decreased neuron projection development], in Hippocampus, Neurons, Cells, Cultured (PMID 24561003)
- crocin inhibits the reaction [the compound results in increased positive regulation of apoptotic process], in Aorta (PMID 27353299)
- the compound results in increased positive regulation of apoptotic process, in Aorta (PMID 27353299)
- Vitamin E inhibits the reaction [the compound results in increased positive regulation of apoptotic process], in Aorta (PMID 27353299)
- the compound results in decreased positive regulation of glial cell differentiation, in Neural Stem Cells, Cells, Cultured (PMID 27816694)
- crocin inhibits the reaction [the compound inhibits the reaction [Phenylephrine results in increased positive regulation of vasoconstriction]], in Aorta (PMID 24392635)
- crocin inhibits the reaction [the compound inhibits the reaction [Potassium Chloride results in increased positive regulation of vasoconstriction]], in Aorta (PMID 24392635)
- the compound inhibits the reaction [Phenylephrine results in increased positive regulation of vasoconstriction], in Aorta (PMID 24392635)
- the compound inhibits the reaction [Potassium Chloride results in increased positive regulation of vasoconstriction], in Aorta (PMID 24392635)
- Vitamin E inhibits the reaction [the compound inhibits the reaction [Phenylephrine results in increased positive regulation of vasoconstriction]], in Aorta (PMID 24392635)
- Vitamin E inhibits the reaction [the compound inhibits the reaction [Potassium Chloride results in increased positive regulation of vasoconstriction]], in Aorta (PMID 24392635)
- the compound promotes the reaction [Dietary Fats results in increased protein oxidation], in Plasma (PMID 30359674)
- the compound results in increased protein oxidation, in Plasma (PMID 29383019, 30359674)
- the compound results in decreased psychomotor behavior (PMID 26297601)
- the compound promotes the reaction [Dietary Fats results in increased reactive oxygen species biosynthetic process], in Plasma (PMID 30359674)
- the compound results in increased reactive oxygen species biosynthetic process, in Plasma (PMID 30359674)
- the compound results in decreased respiratory system process, in Lung (PMID 31981688)
- the compound affects response to xenobiotic stimulus, in Brain Stem (PMID 31251962)
- the compound affects response to xenobiotic stimulus, in Mesencephalon (PMID 31251962)
- the compound affects response to xenobiotic stimulus, in Neocortex (PMID 31251962)
- the compound affects response to xenobiotic stimulus, in Hippocampus (PMID 31251962)
- [the compound affects response to xenobiotic stimulus] which results in decreased susceptibility to 8-Hydroxy-2-(di-n-propylamino)tetralin, in Neocortex (PMID 31251962)
- [the compound affects response to xenobiotic stimulus] which results in decreased susceptibility to cytisine, in Neocortex (PMID 31251962)
- [the compound affects response to xenobiotic stimulus] which results in decreased susceptibility to cytisine, in Hippocampus (PMID 31251962)
- [the compound affects response to xenobiotic stimulus] which results in increased susceptibility to Ketanserin, in Brain Stem (PMID 31251962)
- [the compound affects response to xenobiotic stimulus] which results in increased susceptibility to Ketanserin, in Mesencephalon (PMID 31251962)
- the compound results in increased saliva secretion, in Mouth (PMID 31981688)
- the compound affects sodium ion homeostasis, in Serum (PMID 32911022)
- the compound affects urea metabolic process, in Serum (PMID 32911022)
- [the compound affects urea metabolic process] which results in increased abundance of Urea, in Serum (PMID 32911022)
- Thioctic Acid inhibits the reaction [[the compound affects urea metabolic process] which results in increased abundance of Urea], in Serum (PMID 32911022)
- crocin inhibits the reaction [the compound inhibits the reaction [Acetylcholine results in increased vasodilation]], in Aorta (PMID 24392635)
- the compound inhibits the reaction [Acetylcholine results in increased vasodilation], in Aorta (PMID 24392635)
- Vitamin E inhibits the reaction [the compound inhibits the reaction [Acetylcholine results in increased vasodilation]], in Aorta (PMID 24392635)
- the compound results in decreased xenobiotic transmembrane transport, in Neocortex (PMID 31251962)
- the compound results in decreased xenobiotic transmembrane transport, in Hippocampus (PMID 31251962)
- [the compound results in decreased xenobiotic transmembrane transport] which results in decreased uptake of Hemicholinium 3, in Neocortex (PMID 31251962)
- [the compound results in decreased xenobiotic transmembrane transport] which results in decreased uptake of Hemicholinium 3, in Hippocampus (PMID 31251962)

Compound: Diazinon (MeSH D003976)
